MNXR132480: 13941

Reaction: PMF (MNXM01) [side 1] + L-serine (MNXM737787) [side 2] = PMF (MNXM01) [side 2] + L-serine (MNXM737787) [side 1]
Mass and charge balanced. Transport between compartments.

The same reaction in each source database:
- SABIO-RK 13941#2 (13941): H+ [outside] + Serine [inside] <=> H+ [inside] + Serine [outside]
